dehydroabietadiene (cpd25396) in ModelSEED biochemistry

formula C20H30, charge 0, mass 270.0; SMILES CC(C)c1ccc2c(c1)CC[C@H]1C(C)(C)CCC[C@]21C; InChIKey QUUCYKKMFLJLFS-AZUAARDMSA-N

Synonyms: Dehydroabietane; abieta-8,11,13-triene; abietatriene

MetaCyc CPD-8721; ChEBI 86062

Formed in:
- Abietadiene + Acceptor <=> dehydroabietadiene + Donor-H2 (rxn24986)
- NADPH + O2 + H+ + miltiradiene => 2 H2O + NADP + dehydroabietadiene (rxn44858)
- Acceptor + miltiradiene <=> dehydroabietadiene + Donor-H2 (rxn59609)
Consumed in:
- NADPH + O2 + H+ + dehydroabietadiene => H2O + NADP + dehydroabietadienol (rxn24987, EC 1.14.13.-)
- NADPH + O2 + H+ + dehydroabietadiene => H2O + NADP + Ferruginol (rxn46622, EC 1.14.13.190)
- O2 + dehydroabietadiene + reduced [NADPH--hemoprotein reductase] <=> H2O + H+ + Ferruginol + oxidized [NADPH--hemoprotein reductase] (rxn52549)
- O2 + Reduced flavin + dehydroabietadiene <=> H2O + H+ + Ferruginol + Flavin (rxn60374)